Olfr1164 (MGI:MGI:3030998)
Organism: Mus musculus
Type: Gene Ontology causal activity model

Annotated activities:
- Or5d37 acts causally upstream of or within G protein-coupled receptor signaling pathway [PMID 14611657]
- Or5d37 acts causally upstream of or within sensory perception of smell [PMID 14611657]
- Or5d37 has olfactory receptor activity [PMID 14611657]
Other statements:
- Or5d37 (located in membrane) [PMID 14611657]